Network: Metals to PI3K signaling pathway
KEGG network element N01409, Homo sapiens
Type: Env factor

## Definition
Metals -> ROS -| PTEN -| PIP3 -> AKT

## Steps
(1) Metals (Arsenic, Cadmium, Cobalt, Chromium, Lead, Iron, Nickel) leads to ROS (Reactive oxygen species).
(2) ROS inhibits PTEN.
(3) PTEN inhibits PIP3 (Phosphatidylinositol-3, 4, 5-trisphosphate).
(4) PIP3 activates AKT (AKT1, AKT2, AKT3).

## Perturbants
- C06269 (Metals)  Arsenic
- C01413 (Metals)  Cadmium
- C19171 (Metals)  Cobalt
- C06268 (Metals)  Chromium
- C06696 (Metals)  Lead
- C00023 (Metals)  Iron
- C00291 (Metals)  Nickel

## Metabolites
- Reactive oxygen species (C22381)
- Phosphatidylinositol-3,4,5-trisphosphate (C05981)

## Genes
- PTEN; phosphatase and tensin homolog (GeneID 5728)
- AKT1; AKT serine/threonine kinase 1 (GeneID 207)
- AKT2; AKT serine/threonine kinase 2 (GeneID 208)
- AKT3; AKT serine/threonine kinase 3 (GeneID 10000)

## Network maps
- PI3K signaling (cancer) (nt06214)

## Pathways
- Chemical carcinogenesis - reactive oxygen species (hsa05208)

## Diseases
- Renal cell carcinoma (H00021)
- Prostate cancer (H00024)
- Non-small cell lung cancer (H00014)
- Small cell lung cancer (H00013)
- Hepatocellular carcinoma (H00048)
- Nasopharyngeal cancer (H00054)

## References
- Storz P. Reactive oxygen species in tumor progression. Front Biosci 10:1881-96 (2005) doi:10.2741/1667
- Moldogazieva NT et al. Reactive Oxygen and Nitrogen Species-Induced Protein Modifications: Implication in Carcinogenesis and Anticancer Therapy. Cancer Res 78:6040-6047 (2018) doi:10.1158/0008-5472.CAN-18-0980
- Liou GY and Storz P. Reactive oxygen species in cancer. Free Radic Res 44:479-96 (2010) doi:10.3109/10715761003667554
